The H+ Extruding F420 Dehydrogenase (FPO) Complex Family (TC 3.D.13)

Transporter Classification Database family. Class 3: Primary Active Transporters; subclass 3.D: Oxidoreduction-driven transporters.

The H+ Extruding F420 Dehydrogenase (FPO) Complex Family The H2-independent electron transport system of Methanosarcina (Mand and Metcalf 2019). Electrons enter the transport system as either reduced coenzyme F420 or reduced ferredoxin and are used for the reduction of the terminal electron acceptor, CoM-CoB. Reduction of CoM-CoB by the heterodisulfide reductase regenerates CoM and CoB for continued methanogenesis. F420 dehydrogenase (Fpo) catalyzes the exergonic transfer of electrons from F420red to methanophenazine (MP) with concomitant translocation of 2 H+ ions to the outside of the cell. Similarly, the Rnf enzyme complex (TC#3.D.6) facilitates the exergonic transfer of electrons from Fdred to MP, but instead, it translocates 3 Na+ ions to the outside of the cell. In both pathways, an additional 2 H+ ions are consumed from the cytoplasm during MP reduction and released outside of the cell upon MP oxidation. Thus, the transport of 2 electrons results in 4 H+ ions translocated for the F420red:CoM-CoB pathway, and 3 Na+ plus 2 H+ ions are translocated for the Fdred:CoM-CoB pathway . Brown lines in Figure 6 of Mand and Metcalf 2019 trace the putative pathways of electron transport. Enzyme subunits are identified by letters as indicated under TC# 3.D.13.1.1.